Curated chemical-gene interactions, Comparative Toxicogenomics Database
Organism: Hemicentrotus pulcherrimus

The compound affects the expression of mRNA:
- NTN1, UNC5C (PMID 28645554)

Effects on cell and tissue processes:
- the compound results in decreased regulation of acetylcholine metabolic process, in Embryo, Nonmammalian (PMID 28479505)
- the compound affects regulation of cytosolic calcium ion concentration, in Embryo, Nonmammalian (PMID 28645554)
- the compound results in decreased regulation of dopamine metabolic process, in Embryo, Nonmammalian (PMID 28479505)
- the compound affects serotonin metabolic process, in Embryo, Nonmammalian (PMID 28479505)

Compound: Monocrotophos (MeSH D008999)
